Adverse reaction to drug
Organism: Homo sapiens
Source: DisGeNet, disease

Members (80):
ABCB1, ABCC1, ABCC12, ABCC2, ABCC4, ABCG2, ACHE, ADORA1, ADORA2A, AFM, AHSG, ALB, AMBP, ARID5B, ATIC, B2M, BCHE, C3, CES2, CLU, COMMD1, CP, CSF2, CSF3, CST3, CYP1A2, CYP2C8, CYP2C9, CYP2D6, CYP2E1, DHFR, EPHX2, FGA, GC, GSTA1, HAVCR1, HLA-B, HLA-C, HMGB1, HMOX1, HOMER1, HP, HPX, HSPB6, HTR2B, IGF1, IGFBP1, IL3, KITLG, LCN2
MTHFR, MTR, MTRR, NAT1, NAT2, NFE2L2, ORM1, PLG, PLK2, PPARA, PTGS2, REN, SERPINA1, SHMT1, SLC19A1, SLC34A2, SLCO1B1, SLCO2A1, SOD1, SPP1, TCN2, TF, THBD, TLR1, TLR2, TOP1, TTR, TYMS, UGT1A1, VKORC1